Pathway figure: Induction of gluconate, propanediol and branched-chain amino acid degradation pathway in the colonic environment compared to spent medium
Paper: A unique in vivo experimental approach reveals metabolic adaptation of the probiotic Propionibacterium freudenreichii to the colon environment. Taous Saraoui, et al. BMC Genomics. 2013;14:911-911. PMC3880035, F2

Caption: Induction of gluconate, propanediol and branched-chain amino acid degradation pathway in the colonic environment compared to spent medium. (A) Induction of gluconate degradation pathway in the colonic environment compared to spent medium. I and R indicate induced and repressed genes in the colonic environment, compared to spent medium, followed by the fold change based on a mean of four repetitions of microarray data. Differential comparisons between groups were performed gene by gene using modified t-test. Genes were declared as differentially expressed with a p-value ≤ 0.001 and |fold change| > 2. Three repetitions of RT-qPCR were performed and genes were declared as DE with a Student test P value < 0.05. (B) Induction of propanediol degradation in the colonic environment, compared to spent medium. Differential comparisons between groups were performed gene by gene using modified t-test. Genes were declared as differentially expressed with a P value ≤ 0.001 and |fold change| > 2. R indicates a repression. I indicates an induction. Numbers indicate the fold change based of a mean of four repetitions for microarray data. Three repetitions of RT-qPCR were performed and genes were declared as DE with a Student test p-value < 0.05. (C) Pathway of amino acid catabolism induced in the colonic environment, compared to spent medium. Differential comparisons between groups were performed gene by gene using a modified t-test. Genes were declared as differentially expressed with a P value ≤ 0.001 and |fold change| > 2. I indicates an induction. Numbers indicates the fold change based on a mean of four repetitions for microarray data. Three repetitions for RT-qPCR were performed and genes were declared as differentially expressed with Student test p-value < 0.05.
